type IV fimbrial biogenesis protein FimU
KEGG ortholog K08085
Symbol: fimU

Functional classification:
  KEGG Orthology (KO) > Brite Hierarchies > Protein families: signaling and cellular processes > Secretion system
  Secretion system > Type II secretion system > Pilin secretion/fimbrial assembly protein

Genes in model organisms:
  Pseudomonas aeruginosa PAO1: fimU

Cross-references:
  COG: COG2165
  TC: 3.A.15.2

References:
  Alm RA and Mattick JS. Identification of two genes with prepilin-like leader sequences involved in type 4 fimbrial biogenesis in Pseudomonas aeruginosa. J Bacteriol 178:3809-17 (1996) PMID:8682785
